Vomifoliol (cpd01215) in ModelSEED biochemistry

formula C13H20O3, charge 0, mass 224.0; SMILES CC1=CC(=O)CC(C)(C)[C@@]1(O)/C=C/[C@@H](C)O; InChIKey KPQMCAKZRXOZLB-KOIHBYQTSA-N

Synonyms: (+-)-6-hydroxy-3-oxo-alpha-ionol; (4S)-4-hydroxy-4-[(1E,3R)-3-hydroxybut-1-en-1-yl]-3,5,5-trimethylcyclohex-2-en-1-one; (4S)-4-hydroxy-4-[(1E,3R)-3-hydroxybut-1-enyl]-3,5,5-trimethylcyclohex-2-en-1-one; (6S,9R)-vomifoliol; (6S,9R)-6-Hydroxy-3-oxo-alpha-ionol; (6S,9R)-6-hydroxy-3-oxo-alpha-ionol; (6S,9R)-Vomifoliol; Blumenol A

KEGG C01760; MetaCyc --6-HYDROXY-3-OXO-ALPHA-IONOL; ChEBI 49164

Consumed in:
- NAD + Vomifoliol <=> NADH + H+ + Dehydrovomifoliol (rxn11605, EC 1.1.1.221)
- NAD + Vomifoliol <=> NADH + H+ + (+-)-6-hydroxy-3-oxo-alpha-ionone (rxn27443, EC 1.1.1.221)